# sperm acrosome membrane-associated protein 7
KEGG ortholog K25515
Symbol: SPACA7

## Functional classification
- KEGG Orthology (KO) > Brite Hierarchies > Protein families: signaling and cellular processes > Cilium and associated proteins
- Cilium and associated proteins > Motile cilia and associated proteins > Sperm associated proteins

## Genes in model organisms
- Homo sapiens (human): SPACA7
- Mus musculus (house mouse): Spaca7b, Spaca7
- Rattus norvegicus (rat): Spaca7

## References
- Korfanty J et al. Identification of a new mouse sperm acrosome-associated protein. Reproduction 143:749-57 (2012) doi:10.1530/REP-11-0270
